Polypeptide chain elongation in Bacillus thuringiensis (strain Al Hakam)

Class: Protein biosynthesis

Member: Elongation factor P, gene efp (BALH_3803), UniProt A0RII7
  Location: Cytoplasm
  Function: Involved in peptide bond synthesis. Stimulates efficient translation and peptide-bond synthesis on native or reconstituted 70S ribosomes in vitro. Probably functions indirectly by altering the affinity of the ribosome for aminoacyl-tRNA, thus increasing their reactivity as acceptors for peptidyl transferase.
  Evidence for the pathway: by sequence model
